Butylated Hydroxytoluene
Homo sapiens, Comparative Toxicogenomics Database, MeSH D002084

Butylated Hydroxytoluene results in increased expression of mRNA:
- CYP2B6, CYP3A4 (PMID 18570159)
- ABCA1 (PMID 17070507)
- CYP2J2 (PMID 24021950)

Butylated Hydroxytoluene results in decreased activity of protein:
- CA2 (PMID 19231207)
- CASP3 (PMID 14981915)

Butylated Hydroxytoluene affects the expression of mRNA:
- HMOX1 (PMID 8743975)

Butylated Hydroxytoluene results in decreased expression of protein:
- TNF (PMID 9721806)

Butylated Hydroxytoluene results in increased susceptibility to protein:
- TNF (PMID 16910777)

Interactions in context:
- [Butylated Hydroxytoluene co-treated with iron(II)-ascorbic acid complex] results in increased expression of ABCA1 protein (PMID 17070507)
- Butylated Hydroxytoluene inhibits the reaction [iron(II)-ascorbic acid complex results in decreased expression of ABCA1 mRNA] (PMID 17070507)
- Butylated Hydroxytoluene inhibits the reaction [iron(II)-ascorbic acid complex results in decreased expression of ABCA1 protein] (PMID 17070507)
- Butylated Hydroxytoluene inhibits the reaction [TGFB1 protein results in increased expression of ACTA2 protein] (PMID 16757516)
- [Butylated Hydroxytoluene co-treated with Pentetic Acid] inhibits the reaction [2,2'-azobis(2-amidinopropane) results in increased oxidation of APOA1 protein] (PMID 12576517)
- Butylated Hydroxytoluene inhibits the reaction [2,2'-azobis(2-amidinopropane) results in increased oxidation of APOA1 protein] (PMID 12576517)
- [Butylated Hydroxytoluene co-treated with Pentetic Acid] inhibits the reaction [2,2'-azobis(2-amidinopropane) results in increased oxidation of APOA2 protein] (PMID 12576517)
- Butylated Hydroxytoluene inhibits the reaction [2,2'-azobis(2-amidinopropane) results in increased oxidation of APOA2 protein] (PMID 12576517)
- Butylated Hydroxytoluene inhibits the reaction [Dihydrotestosterone binds to and results in increased activity of AR protein] (PMID 10696776)
- Butylated Hydroxytoluene inhibits the reaction [TNF protein results in decreased expression of ATP6V1A protein] (PMID 12470298)
- [Butylated Hydroxyanisole co-treated with Butylated Hydroxytoluene] results in decreased activity of CASP3 protein (PMID 14981915)
- Butylated Hydroxytoluene inhibits the reaction [TNF protein results in decreased expression of COX2 protein] (PMID 12470298)
- Butylated Hydroxytoluene inhibits the reaction [Copper results in increased activity of F3 protein] (PMID 7600656)
- Butylated Hydroxytoluene inhibits the reaction [LPA protein modified form results in decreased expression of PLAT protein] (PMID 10856522)
- Butylated Hydroxytoluene inhibits the reaction [LPA protein modified form results in increased expression of PLAT protein] (PMID 10856522)
- Butylated Hydroxytoluene inhibits the reaction [LPA protein results in decreased expression of SERPINE1 protein] (PMID 10856522)
- Butylated Hydroxytoluene inhibits the reaction [LPA protein results in increased expression of SERPINE1 protein] (PMID 10856522)
- Butylated Hydroxytoluene inhibits the reaction [iron(II)-ascorbic acid complex results in decreased expression of NR1H2 mRNA] (PMID 17070507)
- Butylated Hydroxytoluene inhibits the reaction [iron(II)-ascorbic acid complex results in decreased expression of NR1H3 mRNA] (PMID 17070507)
- Butylated Hydroxytoluene binds to and results in decreased activity of NR1I3 protein alternative form (PMID 20869355)
- Butylated Hydroxytoluene binds to and results in increased activity of NR1I3 protein alternative form (PMID 20869355)
- Butylated Hydroxytoluene inhibits the reaction [Benzoyl Peroxide results in increased activity of PARP1 protein] (PMID 2126186)
- Butylated Hydroxytoluene inhibits the reaction [Tetradecanoylphorbol Acetate results in increased activity of PARP1 protein] (PMID 2126186)
- Butylated Hydroxytoluene inhibits the reaction [Hydrogen Peroxide results in increased expression of PGK1 protein] (PMID 18603805)
- Butylated Hydroxytoluene inhibits the reaction [[Iron co-treated with Ascorbic Acid] results in decreased expression of PON1 protein] (PMID 16052486)
- Butylated Hydroxytoluene inhibits the reaction [iron(II)-ascorbic acid complex results in increased expression of PON2 protein] (PMID 17916643)
- Butylated Hydroxytoluene inhibits the reaction [iron(II)-ascorbic acid complex results in decreased expression of PPAR mRNA] (PMID 17070507)
- Butylated Hydroxytoluene inhibits the reaction [iron(II)-ascorbic acid complex results in decreased expression of PPARG mRNA] (PMID 17070507)
- Butylated Hydroxytoluene inhibits the reaction [TNF protein results in decreased expression of PSMC6 mRNA] (PMID 12470298)
- [Butylated Hydroxyanisole co-treated with Butylated Hydroxytoluene] results in decreased expression of SOD2 mRNA (PMID 14981915)
- Butylated Hydroxytoluene inhibits the reaction [Lipopolysaccharides results in increased expression of TNF mRNA] (PMID 9721806)
- Butylated Hydroxytoluene inhibits the reaction [Lipopolysaccharides results in increased expression of TNF protein] (PMID 9721806)

Effects on cell and tissue processes:
- [Butylated Hydroxyanisole co-treated with Butylated Hydroxytoluene] inhibits the reaction [Dihydrotestosterone results in increased androgen receptor signaling pathway], in Mammary Glands, Human, Epithelial Cells, Cell Line, Tumor (PMID 26812027)
- Butylated Hydroxytoluene inhibits the reaction [Dihydrotestosterone results in increased androgen receptor signaling pathway], in Mammary Glands, Human, Epithelial Cells, Cell Line, Tumor (PMID 26812027)
- [butylparaben co-treated with Butylated Hydroxytoluene] inhibits the reaction [Dihydrotestosterone results in increased androgen receptor signaling pathway], in Mammary Glands, Human, Epithelial Cells, Cell Line, Tumor (PMID 26812027)
- 1,10-phenanthroline inhibits the reaction [Butylated Hydroxytoluene results in increased apoptotic process], in U937 Cells (PMID 10490238)
- Acetylcysteine inhibits the reaction [Butylated Hydroxytoluene results in increased apoptotic process], in U937 Cells (PMID 10490238)
- Amitrole promotes the reaction [Butylated Hydroxytoluene results in increased apoptotic process], in U937 Cells (PMID 10490238)
- Buthionine Sulfoximine promotes the reaction [Butylated Hydroxytoluene results in increased apoptotic process], in U937 Cells (PMID 10490238)
- Butylated Hydroxytoluene inhibits the reaction [Docosahexaenoic Acids results in increased apoptotic process], in Pancreas, Cell Line, Tumor (PMID 16201853)
- Butylated Hydroxytoluene results in increased apoptotic process, in U937 Cells (PMID 10490238)
- Butylated Hydroxytoluene inhibits the reaction [erastin results in increased cell death], in Fibroblasts, Cell Line, Tumor (PMID 17568748)
- Butylated Hydroxytoluene inhibits the reaction [erastin results in increased cell death], in Connective Tissue, Cell Line, Tumor (PMID 17568748)
- Butylated Hydroxytoluene inhibits the reaction [[Ascorbic Acid co-treated with ferrous sulfate] results in decreased cell growth], in Skin, Cell Line (PMID 17879260)
- Butylated Hydroxytoluene inhibits the reaction [erastin results in decreased cell growth], in Fibroblasts, Cell Line, Tumor (PMID 17568748)
- Butylated Hydroxytoluene inhibits the reaction [erastin results in decreased cell growth], in Connective Tissue, Cell Line, Tumor (PMID 17568748)
- Butylated Hydroxytoluene inhibits the reaction [nickel chloride results in decreased cell redox homeostasis], in Lymphocytes (PMID 28774209)
- Butylated Hydroxytoluene inhibits the reaction [[Ascorbic Acid co-treated with ferrous sulfate] results in decreased glutathione biosynthetic process], in Skin, Cell Line (PMID 17879260)
- Butylated Hydroxytoluene inhibits the reaction [[Ascorbic Acid co-treated with ferrous sulfate] results in increased lipid catabolic process], in Skin, Cell Line (PMID 17879260)
- Butylated Hydroxytoluene inhibits the reaction [nickel chloride results in increased lipid catabolic process], in Lymphocytes (PMID 28774209)
- Butylated Hydroxytoluene inhibits the reaction [Ferric Compounds results in increased membrane lipid catabolic process], in Erythrocytes (PMID 2366755)
- Butylated Hydroxytoluene results in decreased membrane lipid catabolic process, in Pancreas, Cell Line, Tumor (PMID 16201853)
- Butylated Hydroxytoluene inhibits the reaction [nickel chloride results in increased reactive oxygen species biosynthetic process], in Lymphocytes (PMID 28774209)
- Butylated Hydroxytoluene inhibits the reaction [nickel chloride results in decreased regulation of membrane potential], in Lymphocytes (PMID 28774209)
- Butylated Hydroxytoluene inhibits the reaction [[Ascorbic Acid co-treated with ferrous sulfate] results in decreased superoxide dismutase activity], in Skin, Cell Line (PMID 17879260)
